Caption: Schematic and simplified diagram of the anthocyanin biosynthesis pathway leading to the accumulation of anthocyanin in Brassica. The pathway is divided into three major parts; the upstream phenylpropanoid pathway, the early biosynthetic pathway, and the late biosynthetic pathway, based on the types of genes involved in each stage. The possible activation sites of the regulatory MBW complexes are indicated. Details of the genes involved in each stage are provided in Table . PAL phenylalanine ammonia lyase, C4H cinnamate-4-hydroxylase, 4CL 4-coumaratel-CoA ligase, CHS chalcone synthase, CHI chalcone isomerase, F3H flavanone-3-hydroxylase, FLS flavonol synthase, DFR dihydroflavanol reductase, ANS anthocyanidin synthase, UGT uradin glycosyltransferase, MYB myeloblastosis family of transcription factors, bHLH basic helix-loop-helix
Paper: Transcriptional regulation of anthocyanin biosynthesis in a high-anthocyanin resynthesized Brassica napus cultivar. Gayatri Goswami, et al. J Biol Res (Thessalon). 2018 Dec;25:19. PMC6258291, F1
Pathway figure: Schematic and simplified diagram of the anthocyanin biosynthesis pathway leading to the accumulation of anthocyanin in Brassica
